Ortholog: immune costimulatory protein B7-H3
KEGG ortholog K06746
Symbol: B7H3, CD276

[Pathways]
- Cell adhesion molecules (map04514)

[Functional classification]
- KEGG Orthology (KO) > Brite Hierarchies > Protein families: signaling and cellular processes > CD molecules
- CD molecules > Proteins

[Genes in model organisms]
- Homo sapiens (human): CD276
- Mus musculus (house mouse): Cd276
- Rattus norvegicus (rat): Cd276
- Danio rerio (zebrafish): cd276, si:dkey-71p21.13, zgc:172120

[References]
- Chapoval AI et al. B7-H3: a costimulatory molecule for T cell activation and IFN-gamma production. Nat Immunol 2:269-74 (2001) doi:10.1038/85339
